Organism: Homo sapiens
Source: PhosphoSitePlus regulatory sites

Modified sites with a known effect (6):
- T150 phosphorylation: LVHQRSHtGEKPYLC | function: activity, induced; molecular association, regulation | process: carcinogenesis, induced; chromatin organization, altered; cell motility, induced; cell growth, induced; transcription, induced | other binding: DNA (induced) | note: chromatin binding; increases recruitment to ADD1 and CCND1 promoters | PMID 31399647
- S224 phosphorylation: EKSYRHRsAFIVHKR | domain zf-C2H2 | function: activity, induced; molecular association, regulation | process: carcinogenesis, induced; chromatin organization, altered; cell motility, induced; cell growth, induced; transcription, induced | other binding: DNA (induced) | note: chromatin binding; increases recruitment to ADD1 and CCND1 promoters | PMID 31399647
- T234 phosphorylation: IVHKRVHtGEKPYKC | function: activity, induced; molecular association, regulation | process: carcinogenesis, induced; chromatin organization, altered; cell motility, induced; cell growth, induced; transcription, induced | other binding: DNA (induced) | note: chromatin binding; increases recruitment to ADD1 and CCND1 promoters | PMID 31399647
- T262 phosphorylation: IVHQRVHtGEKPYKC | function: activity, induced; protein stabilization | process: carcinogenesis, induced; cell motility, induced; cell growth, induced; transcription, induced | PMID 31399647
- S391 phosphorylation: SEKGLELsPPHASEA | function: protein degradation; ubiquitination | process: transcription, inhibited | PMID 28581525
- S396 phosphorylation: ELSPPHAsEASQMS_ | function: protein degradation; ubiquitination | process: transcription, inhibited | PMID 28581525

Protein: ZNF322 (zinc finger protein 322)
Protein type: C2H2-type zinc finger protein; Transcription factor
UniProt: Q6U7Q0
